Pathway: dTTP biosynthesis
Organism: Escherichia coli (strain 55989 / EAEC)

Class: Pyrimidine metabolism

Member: Thymidylate synthase, gene thyA (EC55989_3103), UniProt B7LF04, EC 2.1.1.45
  dUMP + (6R)-5,10-methylene-5,6,7,8-tetrahydrofolate = 7,8-dihydrofolate + dTMP [RHEA:12104]
  Location: Cytoplasm
  Evidence for the pathway: by sequence model
